AGAP2
Organism: Homo sapiens
Identifier: Q99490
Protein name: Arf-GAP with GTPase, ANK repeat and PH domain-containing protein 2

Regulation collected from pathway and interaction resources:
1. AKT1 (RAC-alpha serine/threonine-protein kinase) activates AGAP2 [Lit-BM-17, PhosphoSite, SIGNOR, iPTMnet; PMID 22450747, 19176382, 21460185]
2. FYN (Tyrosine-protein kinase Fyn) activates (majority of sources) or inhibits AGAP2 [NCI-PID, PhosphoSite, SIGNOR, Wang, iPTMnet; PMID 16841086, 26001218, 18469807]
3. CDK5 (Cyclin-dependent kinase 5) activates AGAP2 [PhosphoSite, SIGNOR, Wang, iPTMnet; PMID 18487454]
4. Signalling regulators without a cited paper, each activates AGAP2: NGF, NTRK1 [Wang]
5. Phosphorylation at Ser249 by CDK5 [PhosphoSite]
6. Phosphorylation at Ser279 by CDK5 [PhosphoSite, SIGNOR; PMID 18487454]
7. Phosphorylation at Ser472 by AKT1 [PhosphoSite]
8. Phosphorylation at Ser585 by CDK5 [PhosphoSite]
9. Phosphorylation at Ser615 by CDK5 [PhosphoSite]
10. Phosphorylation at Ser629 by AKT1 [PhosphoSite]
11. Phosphorylation at Tyr682 by FYN [PhosphoSite]
12. Phosphorylation at Tyr774 by FYN [PhosphoSite]
13. Phosphorylation at Ser985 by AKT1 [PhosphoSite, SIGNOR; PMID 19176382]
14. Phosphorylation at Tyr1038 by FYN [NCI-PID, PhosphoSite, SIGNOR; PMID 16841086, 18469807]
15. Phosphorylation at Tyr1130 by FYN [NCI-PID, PhosphoSite, SIGNOR; PMID 16841086, 18469807]
16. Binding partners, no direction known: EPB41L1 [HPRD, Lit-BM-17, Wang; PMID 11136977]; PIK3R1 [HPRD, Wang; PMID 11136977]; PLCG1 [Adhesome, HPRD; PMID 11823862]

Intercellular roles and location: intracellular
NetPath pathways: Prolactin